# monomethylamine corrinoid protein
KEGG ortholog K16177
Symbol: mtmC

Reactions catalysed:
  Methylamine + Coenzyme M <=> Ammonia + 2-(Methylthio)ethanesulfonate (R09998)

Pathways:
  Methane metabolism (map00680)
  Metabolic pathways (map01100)
  Microbial metabolism in diverse environments (map01120)
  Carbon metabolism (map01200)

Modules:
  Methanogenesis, methylamine/dimethylamine/trimethylamine => methane (M00563)

Cross-references:
  COG: COG5012

References:
  Krzycki JA. Function of genetically encoded pyrrolysine in corrinoid-dependent methylamine methyltransferases. Curr Opin Chem Biol 8:484-91 (2004) doi:10.1016/j.cbpa.2004.08.012
  Burke SA et al. Clustered genes encoding the methyltransferases of methanogenesis from monomethylamine. J Bacteriol 180:3432-40 (1998) PMID:9642198
